Candidate Homo sapiens genes, from OCR of the figure and alias matching: LEF1, CDH1, TCF4, APC

Caption: Discovery and optimization of UU-T02.
Paper: Direct Targeting of β-Catenin in the Wnt Signaling Pathway: Current Progress and Perspectives. Zhen Wang, et al. Med Res Rev. ;41(4):2109-2129. PMC8217106, F4
Pathway figure: Direct Targeting of Beta-Catenin in the Wnt Signaling Pathway: Current Progress and Perspectives
